# uncharacterized protein
KEGG ortholog K07099
